MNXR122017: RXN-7753.c

Reaction: S-adenosyl-L-homocysteine + H(+) + (S)-homoeriodictyol = (S)-eriodictyol + S-adenosyl-L-methionine
Mass and charge balanced.
Compounds:
- S-adenosyl-L-homocysteine (MNXM1102167; chebi:57856), C14H20N6O5S, charge 0, SMILES NC1=NC=NC2=C1N=CN2[C@@H]1O[C@H](CSCC[C@H]([NH3+])C(=O)[O-])[C@@H](O)[C@H]1O
- H(+) (MNXM1; mnx:PROTON), H, charge 1, SMILES [H+]
- (S)-homoeriodictyol (MNXM5783; chebi:74960), C16H14O6, charge 0, SMILES COC1=C(O)C=CC([C@@H]2CC(=O)C3=C(C=C(O)C=C3O)O2)=C1
- (S)-eriodictyol (MNXM1326; chebi:28412), C15H12O6, charge 0, SMILES O=C1C[C@@H](C2=CC(O)=C(O)C=C2)OC2=C1C(O)=CC(O)=C2
- S-adenosyl-L-methionine (MNXM1363767; chebi:59789), C15H23N6O5S, charge 1, SMILES C[S+](CC[C@H]([NH3+])C(=O)[O-])C[C@H]1O[C@@H](N2C=NC3=C2N=CN=C3N)[C@H](O)[C@@H]1O
EC numbers: 2.1.1

The same reaction in each source database:
- MetaCyc RXN-7753: S-adenosyl-L-methionine + (2S)-eriodictyol => H+ + homoeriodictyol + S-adenosyl-L-homocysteine
- Rhea 60948: (S)-eriodictyol + S-adenosyl-L-methionine = (S)-homoeriodictyol + S-adenosyl-L-homocysteine + H(+)
- ModelSEED rxn24423 (RXN-7753.c): S-Adenosyl-L-methionine + Eriodictyol = S-Adenosyl-homocysteine + H+ + Homoeriodictyol
